The genes required for synthesis and transport of the biofilm adhesin poly-β-1,6-N-acetyl-D-glucosamine (β-1,6-GlcNAc; PGA)

PGA is an adhesin for the maintenance of biofilm structural stability. Besides mediating cell-to-cell and cell-to-surface adhesion in biofilms, PGA is essential for the formation of the cellular architecture of the biofilm microstructure and for conversion from temporary polar cell surface attachment to permanent lateral attachment during the initial stages of biofilm development. PGA has profound effects on host-microbe interactions, affecting colonization, virulence, and immune evasion.
Synthesis of PGA requires the pgaABCD operon. Pga gene products are involved in the synthesis, covalent modification, and export of the biofilm adhesin. The cytoplasmic membrane proteins (PgaC and PgaD) are necessary for PGA synthesis and the outer membrane proteins (PgaA and PgaB) are needed for PGA export.
The carbon storage regulator CsrA posttranscriptionally represses PGA production by binding to six sites within the untranslated leader and proximal coding region of pgaA mRNA. The LysR family DNA-binding protein NhaR activates pgaABCD transcription in response to high pH and high concentrations of sodium.

Literature:
The cation-responsive protein NhaR of Escherichia coli activates pgaABCD transcription, required for production of the biofilm adhesin poly-beta-1,6-N-acetyl-D-glucosamine. Goller C Journal of bacteriology 2006 Dec, PMID 16997959
Biofilm formation and dispersal under the influence of the global regulator CsrA of Escherichia coli. Jackson DW Journal of bacteriology 2002 Jan, PMID 11741870
The pgaABCD locus of Escherichia coli promotes the synthesis of a polysaccharide adhesin required for biofilm formation. Wang X Journal of bacteriology 2004 May, PMID 15090514
Roles of pgaABCD genes in synthesis, modification, and export of the Escherichia coli biofilm adhesin poly-beta-1,6-N-acetyl-D-glucosamine. Itoh Y Journal of bacteriology 2008 May, PMID 18359807

These are the curators' notes on the SEED subsystem Biofilm Adhesin Biosynthesis.